Sex- and estrous-cycle dependent dorsal hippocampal phosphoproteomic changes induced by low-dose ketamine
Sex- and estrous-cycle dependent dorsal hippocampal phosphoproteomic changes induced by low-dose ketamine. Samantha K. Saland, et al. Sci Rep. 2022;12:1820. PMC8810966, F12

Rapid sex-selective induction of PKA signaling by low-dose ketamine in the rat dHPC. Depiction of phosphoprotein abundance significantly altered by ketamine in female (A) and male (B) rats within the PKA signaling pathway. Phosphoproteins meeting the significance criteria (p < 0.05; FDR cutoff = 1%) in each dataset are outlined in fuchsia. IPA’s Molecule Activity Predictor (MAP) was superimposed upon the current dataset, and used fold change values (ketamine vs. saline groups) of differentially-abundant phosphoproteins (p < 0.05) within the pathway to predict the impact of such changes on upstream and downstream PKA signaling activity. Pathway images were produced in Ingenuity Pathway Analysis (IPA) software (QIAGEN, Inc.).

Text mining of the figure suggests these Homo sapiens genes: C2, RAF1, BRAF, CA1, CNN1, SMO, CREM
